Curated chemical-gene interactions, Comparative Toxicogenomics Database
Organism: Danio rerio

Effects on cell and tissue processes:
- [the compound affects larval behavior] which affects chemosensory behavior (PMID 29094189)
- the compound affects larval behavior (PMID 29094189)
- [the compound affects larval behavior] which affects optomotor response (PMID 29094189)

Compound: 9-anthroic acid (MeSH C010030)
